Gluconeogenesis in Paraburkholderia xenovorans (strain LB400)

Class: Carbohydrate biosynthesis

Member: Fructose-1,6-bisphosphatase class 1 1, gene fbp1 (Bxeno_A3487), UniProt Q13V64, EC 3.1.3.11
  beta-D-fructose 1,6-bisphosphate + H2O = beta-D-fructose 6-phosphate + phosphate [RHEA:11064]
  Cofactors: Mg(2+)
  Location: Cytoplasm
  Evidence for the pathway: by sequence model
Member: Fructose-1,6-bisphosphatase class 1 2, gene fbp2 (Bxeno_B0573), UniProt Q13QU8, EC 3.1.3.11
  beta-D-fructose 1,6-bisphosphate + H2O = beta-D-fructose 6-phosphate + phosphate [RHEA:11064]
  Cofactors: Mg(2+)
  Location: Cytoplasm
  Evidence for the pathway: by sequence model
Member: Glucose-6-phosphate isomerase, gene pgi (Bxeno_A2144), UniProt Q13Z07, EC 5.3.1.9
  alpha-D-glucose 6-phosphate = beta-D-fructose 6-phosphate [RHEA:11816]
  Location: Cytoplasm
  Function: Catalyzes the reversible isomerization of glucose-6-phosphate to fructose-6-phosphate.
  Evidence for the pathway: by sequence model
